EC 2.4.1.274: glucosylceramide beta-1,4-galactosyltransferase (BRENDA)
Reaction: UDP-alpha-D-galactose + beta-D-glucosyl-(1<->1)-ceramide = UDP + beta-D-galactosyl-(1->4)-beta-D-glucosyl-(1<->1)-ceramide
Class: Transferases > Glycosyltransferases > Hexosyltransferases
Synonyms: B4GalT5, B4GalT6, beta-1,4-galactosyltransferase V, beta4-galactosyltransferase 5, beta4GalT5, Lac-Cer synthase, LacCer synthase, lactosylceramide synthase, UDP-Ga1:glucosylceramide beta1->4galactosyltransferase, UDP-Gal:glucosylceramide beta-1,4-galactosyltransferase, UDP-galactose:GlcCer, beta1-4 galactosyltransferase, UDPgalactose:glucosylceramide beta1->4-galactosyltransferase
KEGG pathways: Sphingolipid metabolism
MetaCyc pathways: ganglio-series glycosphingolipids biosynthesis; globo-series glycosphingolipids biosynthesis; lacto-series glycosphingolipids biosynthesis; neolacto-series glycosphingolipids biosynthesis

Protein:
- Rattus norvegicus, Homo sapiens, Mus musculus [Trinchera 1991, Chatterjee 1987, Chatterjee 1992, Nomura 1998, Kumagai 2010]
- B4galt5 (Q9JMK0); Mus musculus [Tokuda 2013, Shirane 2014]
- B4galt5 (Q9JMK0), B4galt6 (Q9WVK5); Mus musculus [Yoshihara 2018]
- B4GALT6 (Q9UBX8); Homo sapiens [Takizawa 1999]

Natural substrates and products:
- UDP-alpha-D-galactose + glucosylceramide -> UDP + lactosylceramide; Mus musculus [Shirane 2014]
- UDP-galactose + beta-D-glucosyl-(1<->1)-ceramide -> UDP + beta-D-galactosyl-(1->4)-beta-D-glucosyl-(1<->1)-ceramide; Rattus norvegicus [Trinchera 1991, Nomura 1998]
- UDP-galactose + beta-D-glucosyl-(1<->1)-ceramide -> UDP + beta-D-galactosyl-(1->4)-beta-D-glucosyl-(1<->1)-ceramide (the enzyme is involved in the synthesis of several different major classes of glycosphingolipids); Homo sapiens [Chatterjee 1987]

Substrates and products:
- UDP-galactose + beta-D-glucosyl-(1<->1)-ceramide -> UDP + beta-D-galactosyl-(1->4)-beta-D-glucosyl-(1<->1)-ceramide; Homo sapiens [Chatterjee 1987, Chatterjee 1992]
- UDP-galactose + ceramide -> ?; Homo sapiens [Chatterjee 1992]
- UDP-galactose + galactosylceramide -> ?; Homo sapiens [Chatterjee 1992]
- UDP-galactose + GlcNAc-beta-(1->3)-Gal-beta-(1->4)-Glc-beta-(1<->1)-Cer -> ?; Homo sapiens [Chatterjee 1992]
- UDP-galactose + lactosylceramide -> ?; Homo sapiens [Chatterjee 1992]

Metals and ions:
- Ca2+ (the enzyme is activated by Mn2+ and to a lesser extent by Mg2+ and Ca2+); Rattus norvegicus [Nomura 1998]
- Mg2+ (the enzyme is activated by Mn2+ and to a lesser extent by Mg2+ and Ca2+); Rattus norvegicus [Nomura 1998]
- Mg2+ (the enzyme is inactive without added metal ions. Maximal activity is obtained in the presence of 1.0 mM Mn2+/Mg2+ (1:1)); Homo sapiens [Chatterjee 1987]
- Mn2+ (optimum activity is obtained in the presence of 1.0 mM Mn2+/Mg2+ (1:1)); Homo sapiens [Chatterjee 1987]
- Mn2+ (required); Rattus norvegicus [Trinchera 1991]
- Mn2+ (the enzyme is activated by Mn2+ and to a lesser extent by Mg2+ and Ca2+); Rattus norvegicus [Nomura 1998]

Activators (+):
- Cutscum (maximal activity in a detergent mixture, Triton X-100/Cutscum (1:2, v/v), 0.1 mg/ml); Homo sapiens [Chatterjee 1987]
- Triton X-100 (maximal activity in a detergent mixture, Triton X-100/Cutscum (1:2, v/v), 0.1 mg/ml); Homo sapiens [Chatterjee 1987]

KM:
- 0.0005 mM for UDP-galactose (pH 6.8, 37°C); Homo sapiens [Chatterjee 1987]
- 0.003 mM for beta-D-glucosyl-(1<->1)-ceramide (pH 6.8, 37°C); Homo sapiens [Chatterjee 1987]
- 0.0237 mM for beta-D-glucosyl-(1<->1)-ceramide (pH 7.4, 37°C); Rattus norvegicus [Nomura 1998]
- 0.0806 mM for UDP-galactose (pH 7.4, 37°C); Rattus norvegicus [Nomura 1998]
- 0.11 mM for beta-D-glucosyl-(1<->1)-ceramide (pH 7.0, 37°C); Rattus norvegicus [Trinchera 1991]
- 0.52 mM for UDP-galactose (pH 7.0, 37°C); Rattus norvegicus [Trinchera 1991]

Specific activity:
- 0.0613 µmol/min/mg (recombinant enzyme, pH and temperature not specified in the publication); Homo sapiens [Takizawa 1999]

Function:
- physiological function (B4galt6 KO mice are born and grow up apparently normal. LacCer synthase activity and the composition of acidic glycosphingolipids in the brain are almost equivalent or minimally different between wild-type and KO mice. B4GalT6 does not act as a major beta4GalT on the modification of glycoproteins); Mus musculus [Tokuda 2013]
- physiological function (elevated glucosylceramide beta-1,4-galactosyltransferase activity may contribute to the storage of lactosylceramide urinary proximal tubular cells from familial hypercholesterolemic patients); Homo sapiens [Chatterjee 1987]
- physiological function (generation of conditional knockout B4galt5 and B4galt6 double KO mice in the central nervous system. Lactosylceramide synthase activity and major brain gangliosides are completely absent in brain homogenates from the double KO mice, although Lactosylceramide synthase activity is about half its normal level in B4galt5 coditional KO mice and B4galt6 KO mice. The double KO mice are born normally but show growth retardation and motor deficits at 2 weeks and die by 4 weeks of age. Myelin-associated proteins are rarely found localized in axons in the cerebral cortex, and axonal and myelin formation are remarkably impaired in the spinal cords of the double KO mice. Neuronal cells, differentiated from isolated neurospheres, show impairments in neurite outgrowth and branch formation. The neurons are immature and perineuronal nets are poorly formed in double KO cerebral cortices); Mus musculus [Yoshihara 2018]
- physiological function (the amounts of Lac-Cer and ganglioside GM3 are significantly less in a stable clone E5 whose beta4GalT5 gene expression level is reduced to 35% than in a control clone C1 by transfection of its antisense cDNA. The average tumor size and average number of colonies formed with clone E5 are decreased to 44 and 49%, respectively, of those formed with clone C1. The numbers and sizes of colonies formed in the soft agarose gels, and the volumes of tumors formed in athymic mice with fibroblasts from wild type, heterozygous and homozygous beta4GalT5-knockout mouse embryos upon transformation with the polyoma virus oncogene correlate with the beta4GalT5 gene dosage); Mus musculus [Shirane 2014]

Expression:
- up-regulated (gene expression increases by 2-3fold upon malignant transformation of cells); Mus musculus [Shirane 2014]

Localisation:
- Golgi apparatus; Rattus norvegicus [Trinchera 1991]
- membrane; Homo sapiens [Chatterjee 1987]

Source tissue:
- expression levels of B4galt6 gene is almost equivalent between male and female mice; Mus musculus [Tokuda 2013]
- adrenal gland (high expression); Homo sapiens [Takizawa 1999]
- B16-F10 cell; Mus musculus [Shirane 2014]
- B16-F10 cell (melanoma cell); Mus musculus [Shirane 2014]
- bone marrow; Homo sapiens [Takizawa 1999]
- brain (high activity); Rattus norvegicus [Nomura 1998]
- brain (high expression); Homo sapiens [Takizawa 1999]
- colon (low axpression); Homo sapiens [Takizawa 1999]
- fibroblast (isoform beta4GalT5 works predominantly in mouse embryonic fibroblasts); Mus musculus [Tokuda 2013]
- heart; Homo sapiens, Rattus norvegicus [Takizawa 1999, Nomura 1998]
- kidney; Homo sapiens, Rattus norvegicus [Chatterjee 1992, Nomura 1998]
- kidney (male mice show much higher activity of LacCer synthesis than female mice in the kidney. Expression levels of the B4galt5 gene correlate with the LacCer synthase activity in the kidney); Mus musculus [Tokuda 2013]
- leukocyte (low axpression); Homo sapiens [Takizawa 1999]
- liver; Rattus norvegicus [Trinchera 1991]
- liver (low activity); Rattus norvegicus [Nomura 1998]
- liver (low axpression); Homo sapiens [Takizawa 1999]
- lung (low axpression); Homo sapiens [Takizawa 1999]
- lymph node; Homo sapiens [Takizawa 1999]
- MEF cell; Mus musculus [Shirane 2014]
- melanoma cell; Mus musculus [Shirane 2014]
- placenta; Homo sapiens [Takizawa 1999]
- renal proximal tubule (from normal and familial hypercholesterolemic homozygotes. Urinary proximal tubular cells from familial hypercholesterolemic homozygous patients contain glucosylceramide beta-1,4-galactosyltransferase activity 35% higher as compared to control cells); Homo sapiens [Chatterjee 1987]
- skeletal muscle; Rattus norvegicus [Nomura 1998]
- spinal cord; Homo sapiens [Takizawa 1999]
- spleen; Homo sapiens [Takizawa 1999]
- spleen (low activity); Rattus norvegicus [Nomura 1998]
- stomach; Homo sapiens [Takizawa 1999]
- testis; Rattus norvegicus [Nomura 1998]
- thymus; Homo sapiens [Takizawa 1999]
- trachea; Homo sapiens [Takizawa 1999]

Post-translational modification:
- glycoprotein (contains about 15% N-linked carbohydrate. The polypeptide contains eight putative glycosylation sites); Rattus norvegicus [Nomura 1998]

Subunits:
- x * 44776, calculated from sequence; Rattus norvegicus [Nomura 1998]
- x * 61000, SDS-PAGE; Rattus norvegicus [Nomura 1998]

Molecular weight:
- 44776 Da (x * 44776, calculated from sequence); Rattus norvegicus [Nomura 1998]
- 61000 Da (x * 61000, SDS-PAGE); Rattus norvegicus [Nomura 1998]

pH optimum:
- 6.8 (assay at); Homo sapiens [Chatterjee 1987]
- 7; Rattus norvegicus [Trinchera 1991]
- 7.2 (cacodylate buffer); Rattus norvegicus [Nomura 1998]
- 7.4 (assay at); Rattus norvegicus [Nomura 1998]

Temperature optimum:
- 37 °C (assay at); Rattus norvegicus, Homo sapiens [Trinchera 1991, Chatterjee 1987, Nomura 1998]

pI:
- 4.55 (isoelectric focusing); Homo sapiens [Chatterjee 1992]

Cloning:
- expression in Sf9 cells; Homo sapiens, Rattus norvegicus [Takizawa 1999, Nomura 1998]

Application:
- medicine (the amounts of Lac-Cer synthesized by isoform beta4GalT5 correlate with the tumorigenic potentials of malignantly transformed cells); Mus musculus [Shirane 2014]

Names used:
- B4GalT5; Mus musculus [Tokuda 2013, Yoshihara 2018]
- B4GalT6; Mus musculus [Tokuda 2013, Yoshihara 2018]
- beta-1,4-galactosyltransferase V; Mus musculus [Kumagai 2010]
- beta4-galactosyltransferase 5; Mus musculus [Shirane 2014]
- beta4GalT5; Mus musculus [Shirane 2014]
- Lac-Cer synthase; Mus musculus [Shirane 2014]
- LacCer synthase; Homo sapiens, Rattus norvegicus, Mus musculus [Takizawa 1999, Nomura 1998, Tokuda 2013]
- lactosylceramide synthase; Homo sapiens, Rattus norvegicus [Takizawa 1999, Nomura 1998]
- UDP-Ga1:glucosylceramide beta1->4galactosyltransferase; Rattus norvegicus [Trinchera 1991]
- UDP-Gal:glucosylceramide beta-1,4-galactosyltransferase; Rattus norvegicus [Nomura 1998]
- UDP-galactose:GlcCer, beta1-4 galactosyltransferase; Homo sapiens [Chatterjee 1992]
- UDPgalactose:glucosylceramide beta1->4-galactosyltransferase; Homo sapiens [Chatterjee 1987]

References:
[Trinchera 1991] Trinchera, M.; Fiorilli, A.; Ghidoni, R. Localization in the Golgi apparatus of rat liver UDP-Gal:glucosylceramide beta1-4galactosyltransferase (1991), Biochemistry, 30, 2719-2724.
[Takizawa 1999] Takizawa, M.; Nomura, T.; Wakisaka, E.; Yoshizuka, N.; Aoki, J.; Arai, H.; Inoue, K.; Hattori, M.; Matsuo, N. cDNA cloning and expression of human lactosylceramide synthase (1999), Biochim. Biophys. Acta, 1438, 301-304.
[Chatterjee 1987] Chatterjee, S.; Castiglione, E. UDPgalactose:glucosylceramide beta1->4-galactosyltransferase activity in human proximal tubular cells from normal and familial hypercholesterolemic homozygotes (1987), Biochim. Biophys. Acta, 923, 136-142.
[Chatterjee 1992] Chatterjee, S.; Ghosh, N.; Khurana, S. Purification of uridine diphosphate-galactose:glucosyl ceramide, beta1-4 galactosyltransferase from human kidney (1992), J. Biol. Chem., 267, 7148-7153.
[Nomura 1998] Nomura, T.; Takizawa, M.; Aoki, J.; Arai, H.; Inoue, K.; Wakisaka, E.; Yoshizuka, N.; Imokawa, G., Dohmae, N.; Takio, K.; Hattori, M.; Matsuo, N. Purification, cDNA cloning, and expression of UDP-Gal:glucosylceramide beta-1,4-galactosyltransferase from rat brain (1998), J. Biol. Chem., 273, 13570-13577.
[Kumagai 2010] Kumagai, T.; Sato, T.; Natsuka, S.; Kobayashi, Y.; Zhou, D.; Shinkai, T.; Hayakawa, S.; Furukawa, K. Involvement of murine beta-1,4-galactosyltransferase V in lactosylceramide biosynthesis (2010), Glycoconj. J., 27, 685-695.
[Tokuda 2013] Tokuda, N.; Numata, S.; Li, X.; Nomura, T.; Takizawa, M.; Kondo, Y.; Yamashita, Y.; Hashimoto, N.; Kiyono, T.; Urano, T.; Furukawa, K.; Furukawa, K. beta4GalT6 is involved in the synthesis of lactosylceramide with less intensity than beta4GalT5 (2013), Glycobiology, 23, 1175-1183.
[Shirane 2014] Shirane, K.; Kuji, R.; Tareyanagi, C.; Sato, T.; Kobayashi, Y.; Furukawa, S.; Murata, T.; Kubota, S.; Ishikawa, Y.; Segawa, K.; Furukawa, K. Gene expression levels of beta4-galactosyltransferase 5 correlate with the tumorigenic potentials of B16-F10 mouse melanoma cells (2014), Glycobiology, 24, 532-541.
[Yoshihara 2018] Yoshihara, T.; Satake, H.; Nishie, T.; Okino, N.; Hatta, T.; Otani, H.; Naruse, C.; Suzuki, H.; Sugihara, K.; Kamimura, E.; Tokuda, N.; Furukawa, K.; Fururkawa, K.; Ito, M.; Asano, M. Lactosylceramide synthases encoded by B4galt5 and 6 genes are pivotal for neuronal generation and myelin formation in mice (2018), PLoS Genet., 14, e1007545 .